Pathway figure: Hypothetical pathway (solid lines) for glucose dissimilation by triose phosphate isomerase-negative (tpi1Δ) S
Paper: Metabolic Engineering of Glycerol Production in Saccharomyces cerevisiae. Karin M. Overkamp, et al. Appl Environ Microbiol. 2002 Jun;68(6):2814-2821. PMC123913, F1

Caption: Hypothetical pathway (solid lines) for glucose dissimilation by triose phosphate isomerase-negative (tpi1Δ) S. cerevisiae. DHAP is detoxified by its reduction to G3P and subsequent dephosphorylation to glycerol. This requires that all NADH generated in the glyceraldehyde-3-phosphate dehydrogenase reaction be available for DHAP reduction. Oxidation of either cytosolic G3P or cytosolic NADH by other processes (dotted lines) will lead to accumulation of DHAP. Abbreviations: GAP, glyceraldehyde-3-phosphate; FBA, fructose-1,6-biphosphate aldolase; GPD, cytosolic G3P dehydrogenase; GPP, glycerol phosphatase; GUT, mitochondrial flavin adenine dinucleotide-dependent G3P dehydrogenase; NDE, external mitochondrial NADH dehydrogenase; PDC, pyruvate decarboxylase; ADH, alcohol dehydrogenase.
